UMP biosynthesis via salvage pathway in Escherichia coli O6:K15:H31 (strain 536 / UPEC)

Class: Pyrimidine metabolism

Sub-pathway: UMP from uracil
Step 1 of 1: Uracil phosphoribosyltransferase, gene upp (ECP_2500), UniProt Q0TEZ0, EC 2.4.2.9
  UMP + diphosphate = 5-phospho-alpha-D-ribose 1-diphosphate + uracil [RHEA:13017]
  Cofactors: Mg(2+)
  Regulation: Allosterically activated by GTP.
  Evidence for the pathway: by sequence model
